Text mining of the figure suggests these Homo sapiens genes: ATG7, ATG3, ATG4B, AMBRA1, ATG14, MTOR, ATG13, ULK1, ATG101, AN

Caption: Schematic overview of autophagy. The autophagy process begins with the formation of phagophore structures. The phosphatidylinositol 3 kinase (PI3K)/protein kinase B (Akt) signaling pathway can activate the mammalian target of rapamycin (mTOR) and then regulate the initiation of autophagy through the unc-51-like kinase 1 (ULK1) complex. ULK functions in a complex with autophagy-related genes (ATG) 13, ATG101, and focal adhesion kinase interacting protein of 200 kD (FIP200), and the activation of ULK1 complex occurs through the stimulation of adenosine 5′-monophosphate-activated protein kinase (AMPK) and the suppressing of mTOR. AMPK negatively regulates mTOR, whereas cytoplasmic p53 can activate mTOR by inhibiting AMPK. Autophagy is also modulated by the PI3KCIII interactive complex, which consists of Beclin-1, vacuolar protein sorting 34 (Vps34), Ambra1, and ATG14. The expression of ATG4B, ATG3, and ATG7 converts light chain 3 (LC3) protein from its LC3-I form to LC3-II and promotes autophagosome formation. The combination of mature autophagosome and lysosome leads to autolysosome formation. Ultimately, autolysosomes are degraded by lysosomal hydrolases and recycling nutrients for use in the metabolism
Paper: Naturally derived indole alkaloids targeting regulated cell death (RCD) for cancer therapy: from molecular mechanisms to potential therapeutic targets. Rui Qin, et al. J Hematol Oncol. 2022;15:133. PMC9471064, F5
Pathway figure: Naturally derived indole alkaloids targeting regulated cell death (RCD) for cancer therapy: from molecular mechanisms to potential therapeutic targets
